A glycan

[Properties]
- Mass: 1332.2
- Composition: (Gal)2 (GalNAc)1 (GlcNAc)1 (LFuc)2 (Neu5Ac)1

This glycan is (Gal)2 (GalNAc)1 (GlcNAc)1 (LFuc)2 (Neu5Ac)1.
KEGG glycan G05619

[Cross-references]
- CCSD
- GlyTouCan: G15249CA
- JCGGDB: JCGG-STR011794

[References]
- Van Halbeek H et al. Isolation and structural characterization of low-molecular-mass monosialyl oligosaccharides derived from respiratory-mucus glycoproteins of a patient suffering from bronchiectasis. Eur J Biochem 177:443-60 (1988) PMID:3191924
